Schematic diagram showing carotenoid biosynthetic pathway in N
Cucumber Mosaic Virus as a carotenoid inhibitor reducing Phelipanche aegyptiaca infection in tobacco plants. Mwafaq Ibdah, et al. Plant Signal Behav. 2014;9(10):e972146. PMC4621999, F6

Schematic diagram showing carotenoid biosynthetic pathway in N. tabacum and site of action of CMV as inhibitor of PDS. PSY, phytoene synthase; PDS, phytoene desaturase; ZDS, ζ-carotene desaturase; LCY-B, β-cyclase; LCY-E, ε-cyclase; CCD, carotenoid cleavage dioxygenase; NCED, 9-cis-epoxycarotenoid dioxygenase; CMV block phytoene desaturase (PDS). The arrows represent enzymatic steps.
